MNXR173795: [protein]-3-O-(N-acetyl-D-glucosaminyl)-L-serine N-acetylglucosaminyl hydrolase

Reaction: N-acetyl-beta-D-glucosamine + [Protein]-L-serine = [Protein]-3-O-(N-acetyl-D-glucosaminyl)-L-serine + H2O
Mass and charge balanced.
Compounds:
- N-acetyl-beta-D-glucosamine (MNXM2138; chebi:28009), C8H15NO6, charge 0, SMILES CC(=O)N[C@@H]1[C@@H](O)[C@H](O)[C@@H](CO)O[C@H]1O
- [Protein]-L-serine (MNXM728744; seedM:cpd19051), C4H6N2O3*2, charge 0, SMILES [*]NC(=O)[C@H](CO)NC([*])=O
- [Protein]-3-O-(N-acetyl-D-glucosaminyl)-L-serine (MNXM727789; keggC:C19802), C12H19N3O8*2, charge 0, SMILES [*]NC(=O)[C@H](CO[C@@H]1O[C@H](CO)[C@@H](O)[C@H](O)[C@H]1NC(C)=O)NC([*])=O
- H2O (WATER; mnx:WATER), H2O, charge 0, SMILES [H]O[H]
EC numbers: 3.2.1.169 (protein O-GlcNAcase)

The same reaction in each source database:
- ModelSEED rxn16516 ([protein]-3-O-(N-acetyl-D-glucosaminyl)-L-serine N-acetylglucosaminyl hydrolase; R09672): H2O + [Protein]-3-O-(N-acetyl-D-glucosaminyl)-L-serine = N-Acetyl-beta-D-glucosamine + [Protein]-L-serine
